Enzyme: FGR (FGR proto-oncogene, Src family tyrosine kinase)
Species: Homo sapiens
Database: iPTMnet

Substrates (phosphorylation sites) (8):
- ACO2 (aconitase 2): Y544 (neXtProt); Y665 (neXtProt); Y71 (neXtProt); PMID 17997986
- CSNK2A1 (casein kinase 2 alpha 1): Y255 (neXtProt); PMID 12628006
- FGR (FGR proto-oncogene, Src family tyrosine kinase): Y412 (HPRD); Y412 (neXtProt); Y523 (neXtProt); PMID 7515063
- HCLS1 (hematopoietic cell-specific Lyn substrate 1): Y222 (HPRD); Y222 (neXtProt); Y222 (UniProt); PMID 10066823
- PTK2 (protein tyrosine kinase 2): Y397 (neXtProt); Y576 (neXtProt); Y925 (neXtProt); Y925 (SIGNOR); PMID 12387730
- SDHA (succinate dehydrogenase complex flavoprotein subunit A): Y543 (neXtProt); Y604 (neXtProt); PMID 17997986
- SNCA (synuclein alpha): Y125 (HPRD); PMID 11162638, 11744621, 12096713
- SRC (SRC proto-oncogene, non-receptor tyrosine kinase): Y530 (HPRD); PMID 12387813, 12468645, 7678701, 9208935
